A compound

## Properties
- Formula: C5H6O4SR2

## Reactions
- Acetyl-[acyl-carrier protein] + 3-Oxoacyl-[acyl-carrier protein] <=> this compound + Acyl-carrier protein (R13237, EC 2.3.3.22)
- this compound <=> 4-Carboxy-3-alkylbut-2-enoyl-[acyl-carrier protein] + H2O (R13242, EC 4.2.1.181)

The compound described above: 3-Carboxymethyl-3-hydroxy-acyl-[acp]
KEGG compound C22847
Also called: 3-Carboxymethyl-3-hydroxy-acyl-[acyl-carrier protein]

## Comment
- Generic compound in reaction hierarchy
- S-R = acyl-carrier protein

## Cross-references
- PubChem: 497620200
